Pyrimidine metabolism (KEGG pathway; reactions matched in BKMS-react) (part 2 of 2)

45. ATP + thymidine = ADP + dTMP
   enzyme: thymidine kinase (EC 2.7.1.21) [Homo sapiens TK1, TK2; Mus musculus Tk1, Tk2; Escherichia coli K-12 tdk; Arabidopsis thaliana TK1A, TK1B; Bacillus subtilis subsp. subtilis str. 168 tdk]; deoxycytidine kinase (EC 2.7.1.74) [Homo sapiens DCK, TK2; Mus musculus Dck, Tk2; Bacillus subtilis subsp. subtilis str. 168 dck]; 2'-deoxyadenosine kinase (EC 2.7.1.76) [Homo sapiens DCK, DGUOK; Mus musculus Dck, Dguok; Bacillus subtilis subsp. subtilis str. 168 dck]; nucleoside phosphotransferase (EC 2.7.1.77) [Homo sapiens NT5C2; Mus musculus Nt5c2]; dTMP kinase (EC 2.7.4.9) [Homo sapiens DTYMK; Mus musculus Dtymk; Saccharomyces cerevisiae S288C CDC8; Escherichia coli K-12 tmk; Arabidopsis thaliana ZEU1; Bacillus subtilis subsp. subtilis str. 168 tmk]; deoxyguanosine kinase (EC 2.7.1.113) [Homo sapiens DCK, DGUOK; Mus musculus Dck, Dguok; Bacillus subtilis subsp. subtilis str. 168 dgk]; deoxynucleoside kinase (EC 2.7.1.145)
   note: natural substrates
   ids: KEGG R01567; MetaCyc THYKI-RXN; SABIO-RK 90; BRENDA BR47761
46. CTP + H2O = CMP + diphosphate
   enzyme:  (EC 3.6.1); (d)CTP diphosphatase (EC 3.6.1.65) [Escherichia coli K-12 nudG]; ATP diphosphatase (EC 3.6.1.8) [Escherichia coli K-12 mazG]; nucleotide diphosphatase (EC 3.6.1.9) [Homo sapiens ASMTL, ENPP1, ENPP3, NUDT15; Mus musculus Enpp1, Enpp3, Nudt15; Saccharomyces cerevisiae S288C NPP1, NPP2, YOR111W; Escherichia coli K-12 yhdE, nudI; Bacillus subtilis subsp. subtilis str. 168 maf]
   note: natural substrates
   ids: KEGG R00515; MetaCyc RXN0-383; SABIO-RK 454; BRENDA BR50549
47. 3-ureidopropanoate + H2O = beta-alanine + CO2 + NH3
   enzyme: beta-ureidopropionase (EC 3.5.1.6) [Homo sapiens UPB1; Mus musculus Upb1; Arabidopsis thaliana PYD3]
   note: natural substrates
   ids: KEGG R00905; MetaCyc BETA-UREIDOPROPIONASE-RXN; SABIO-RK 461; BRENDA BR19250
48. 2'-deoxyuridine + phosphate = uracil + 2-deoxy-alpha-D-ribose 1-phosphate
   enzyme: pyrimidine-nucleoside phosphorylase (EC 2.4.2.2) [Escherichia coli K-12 ppnP; Bacillus subtilis subsp. subtilis str. 168 pdp]; uridine phosphorylase (EC 2.4.2.3) [Homo sapiens UPP1, UPP2; Mus musculus Upp1, Upp2; Escherichia coli K-12 udp]; thymidine phosphorylase (EC 2.4.2.4) [Homo sapiens TYMP; Mus musculus Tymp; Escherichia coli K-12 deoA]
   note: natural substrates
   ids: KEGG R02484; MetaCyc URA-PHOSPH-RXN; SABIO-RK 511; BRENDA BR47487,BS354611
49. 2'-deoxyuridine + ATP = 2'-deoxyuridine 5'-phosphate + ADP
   enzyme: thymidine kinase (EC 2.7.1.21) [Homo sapiens TK1, TK2; Mus musculus Tk1, Tk2; Escherichia coli K-12 tdk; Arabidopsis thaliana TK1A, TK1B; Bacillus subtilis subsp. subtilis str. 168 tdk]; deoxycytidine kinase (EC 2.7.1.74) [Homo sapiens DCK, TK2; Mus musculus Dck, Tk2; Bacillus subtilis subsp. subtilis str. 168 dck]; 2'-deoxyadenosine kinase (EC 2.7.1.76) [Homo sapiens DCK, DGUOK; Mus musculus Dck, Dguok; Bacillus subtilis subsp. subtilis str. 168 dck]; deoxyguanosine kinase (EC 2.7.1.113) [Homo sapiens DCK, DGUOK; Mus musculus Dck, Dguok; Bacillus subtilis subsp. subtilis str. 168 dgk]; deoxynucleoside kinase (EC 2.7.1.145)
   note: natural substrates
   ids: KEGG R02099; MetaCyc DURIDKI-RXN; SABIO-RK 500; BRENDA BS353774
50. UMP + diphosphate = uracil + 5-phospho-alpha-D-ribose 1-diphosphate
   enzyme: orotate phosphoribosyltransferase (EC 2.4.2.10) [Homo sapiens UMPS; Mus musculus Umps; Saccharomyces cerevisiae S288C URA5, URA10; Escherichia coli K-12 pyrE; Arabidopsis thaliana PYRE-F; Bacillus subtilis subsp. subtilis str. 168 pyrE]; uracil phosphoribosyltransferase (EC 2.4.2.9) [Saccharomyces cerevisiae S288C FUR1; Escherichia coli K-12 upp; Arabidopsis thaliana UKL3, UKL4, UKL5, UPP; Bacillus subtilis subsp. subtilis str. 168 pyrR, upp]
   note: natural substrates
   ids: KEGG R00966; MetaCyc URACIL-PRIBOSYLTRANS-RXN; SABIO-RK 10227,86; BRENDA BR47535
51. ATP + UMP = ADP + UDP
   enzyme: UMP/CMP kinase (EC 2.7.4.14) [Homo sapiens CMPK2, CMPK1; Mus musculus Cmpk2, Cmpk1; Saccharomyces cerevisiae S288C URA6; Arabidopsis thaliana UMK1, UMK2, UMK3]; UMP kinase (EC 2.7.4.22) [Escherichia coli K-12 pyrH; Arabidopsis thaliana PUMPKIN; Bacillus subtilis subsp. subtilis str. 168 pyrH]; (d)CMP kinase (EC 2.7.4.25) [Escherichia coli K-12 cmk; Bacillus subtilis subsp. subtilis str. 168 cmk]; nucleoside-phosphate kinase (EC 2.7.4.4) [Homo sapiens AK1, AK4, AK9; Mus musculus Ak1, Ak4, Ak9]; guanylate kinase (EC 2.7.4.8) [Homo sapiens GUK1; Mus musculus Guk1; Saccharomyces cerevisiae S288C GUK1; Escherichia coli K-12 gmk; Arabidopsis thaliana GK-1, GK-2, GK3; Bacillus subtilis subsp. subtilis str. 168 gmk]
   note: natural substrates
   ids: KEGG R00158; MetaCyc RXN-12002; SABIO-RK 201; BRENDA BR48071
52. barbiturate + H2O = 3-oxo-3-ureidopropanoate
   enzyme: barbiturase (EC 3.5.2.1)
   note: natural substrates
   ids: KEGG R02139; MetaCyc BARBITURASE-RXN; BRENDA BR22716
53. thiamine diphosphate + H2O = thiamine monophosphate + phosphate
   enzyme:  (EC 3.6.1); nucleoside-triphosphate phosphatase (EC 3.6.1.15) [Homo sapiens SMPDL3A, DDX20, ENTPD4, ENTPD7, NTPCR; Mus musculus Smpdl3a, Ddx20, Entpd4, Entpd7, Ntpcr; Bacillus subtilis subsp. subtilis str. 168 ygaC]; thiamine-triphosphatase (EC 3.6.1.28) [Homo sapiens THTPA; Mus musculus Thtpa]; apyrase (EC 3.6.1.5) [Homo sapiens ENTPD1, ENTPD2, ENTPD3, ENTPD8; Mus musculus Entpd1, Entpd2, Entpd3, Entpd8; Saccharomyces cerevisiae S288C YND1; Arabidopsis thaliana APY1, APY2, APY3, APY4, APY5, APY6, APY7]; 8-oxo-dGTP diphosphatase (EC 3.6.1.55) [Escherichia coli K-12 mutT; Arabidopsis thaliana NUDT1; Bacillus subtilis subsp. subtilis str. 168 mutT, ytkD]; nucleoside diphosphate phosphatase (EC 3.6.1.6) [Homo sapiens CANT1, ENTPD4, ENTPD5, ENTPD6; Mus musculus Cant1, Entpd4, Entpd5, Entpd6; Bacillus subtilis subsp. subtilis str. 168 ygaC]; alkaline phosphatase (EC 3.1.3.1) [Homo sapiens ALPP, ALPI, ALPG, ALPL; Mus musculus Iap, Alpg, Alpl; Saccharomyces cerevisiae S288C PHO8; Escherichia coli K-12 phoA; Bacillus subtilis subsp. subtilis str. 168 phoB, phoA, phoD]; thiamine phosphate phosphatase (EC 3.1.3.100) [Arabidopsis thaliana At4g29530, TH2]; acid phosphatase (EC 3.1.3.2) [Homo sapiens ACP7, ACP5, ACP1, ACP2, ACP3; Mus musculus Acp7, Acp5, Acp1, Acp2, Acp3; Saccharomyces cerevisiae S288C PHO3, PHO5, PHO11, PHO12, DIA3, LTP1; Escherichia coli K-12 aphA; Arabidopsis thaliana PAP10, PAP11, PAP12, PAP13, PAP15, PAP17, PAP18, PAP19, PAP20, PAP21, PAP22, PAP23]
   note: natural substrates
   ids: KEGG R00615,R02092; MetaCyc RXN-14213,RXN0-3542; SABIO-RK 495,9603; BRENDA BS141322,BS141393
54. UDP + H2O = UMP + phosphate
   enzyme: nucleoside-triphosphate phosphatase (EC 3.6.1.15) [Homo sapiens SMPDL3A, DDX20, ENTPD4, ENTPD7, NTPCR; Mus musculus Smpdl3a, Ddx20, Entpd4, Entpd7, Ntpcr; Bacillus subtilis subsp. subtilis str. 168 ygaC]; NAD+ diphosphatase (EC 3.6.1.22) [Homo sapiens FLAD1, NUDT12, NUDT13, NUDT6; Mus musculus Flad1, Nudt12, Nudt13, Nudt6; Saccharomyces cerevisiae S288C NPY1; Escherichia coli K-12 nudC; Arabidopsis thaliana NUDT10, NUDT19, NUDT1, NUDT2, NUDT4, NUDT6, NUDT7]; guanosine-diphosphatase (EC 3.6.1.42) [Homo sapiens ENTPD4; Mus musculus Entpd4; Saccharomyces cerevisiae S288C GDA1]; apyrase (EC 3.6.1.5) [Homo sapiens ENTPD1, ENTPD2, ENTPD3, ENTPD8; Mus musculus Entpd1, Entpd2, Entpd3, Entpd8; Saccharomyces cerevisiae S288C YND1; Arabidopsis thaliana APY1, APY2, APY3, APY4, APY5, APY6, APY7]; nucleoside diphosphate phosphatase (EC 3.6.1.6) [Homo sapiens CANT1, ENTPD4, ENTPD5, ENTPD6; Mus musculus Cant1, Entpd4, Entpd5, Entpd6; Bacillus subtilis subsp. subtilis str. 168 ygaC]; nucleotide diphosphatase (EC 3.6.1.9) [Homo sapiens ASMTL, ENPP1, ENPP3, NUDT15; Mus musculus Enpp1, Enpp3, Nudt15; Saccharomyces cerevisiae S288C NPP1, NPP2, YOR111W; Escherichia coli K-12 yhdE, nudI; Bacillus subtilis subsp. subtilis str. 168 maf]; acid phosphatase (EC 3.1.3.2) [Homo sapiens ACP7, ACP5, ACP1, ACP2, ACP3; Mus musculus Acp7, Acp5, Acp1, Acp2, Acp3; Saccharomyces cerevisiae S288C PHO3, PHO5, PHO11, PHO12, DIA3, LTP1; Escherichia coli K-12 aphA; Arabidopsis thaliana PAP10, PAP11, PAP12, PAP13, PAP15, PAP17, PAP18, PAP19, PAP20, PAP21, PAP22, PAP23]
   note: natural substrates
   ids: KEGG R00155; MetaCyc RXN-12197; SABIO-RK 444; BRENDA BS141286
55. ATP + UDP = ADP + UTP
   enzyme: nucleoside-diphosphate kinase (EC 2.7.4.6) [Homo sapiens CMPK2, AK1, AK4, AK5, AK7, AK8, AK9, CMPK1, NME6, NME1, NME2, NME3; Mus musculus Cmpk2, Ak1, Ak4, Ak5, Ak7, Ak8, Ak9, Cmpk1, Nme6, Nme1, Nme2, Nme3; Saccharomyces cerevisiae S288C YNK1; Escherichia coli K-12 ndk; Arabidopsis thaliana NDK1, NDPK2, NDPK3, NDK4, At1g17410; Bacillus subtilis subsp. subtilis str. 168 ndk]
   note: natural substrates
   ids: KEGG R00156; MetaCyc UDPKIN-RXN; SABIO-RK 199; BRENDA BS358242
56. ATP + CDP = ADP + CTP
   enzyme: adenylate kinase (EC 2.7.4.3) [Homo sapiens AK1, AK2, AK5, AK6, AK7, AK8; Mus musculus Ak1, Ak2, Ak5, Ak6, Ak7, Ak8; Saccharomyces cerevisiae S288C ADK1, FAP7; Escherichia coli K-12 adk; Arabidopsis thaliana ADK, At5g47840, ADK2, ADK1, At5g35170, At2g39270, AAK6, At3g01820; Bacillus subtilis subsp. subtilis str. 168 adk]; nucleoside-diphosphate kinase (EC 2.7.4.6) [Homo sapiens CMPK2, AK1, AK4, AK5, AK7, AK8, AK9, CMPK1, NME6, NME1, NME2, NME3; Mus musculus Cmpk2, Ak1, Ak4, Ak5, Ak7, Ak8, Ak9, Cmpk1, Nme6, Nme1, Nme2, Nme3; Saccharomyces cerevisiae S288C YNK1; Escherichia coli K-12 ndk; Arabidopsis thaliana NDK1, NDPK2, NDPK3, NDK4, At1g17410; Bacillus subtilis subsp. subtilis str. 168 ndk]
   note: natural substrates
   ids: KEGG R00570; MetaCyc CDPKIN-RXN; SABIO-RK 208; BRENDA BS358244
57. CDP + H2O = CMP + phosphate
   enzyme: nucleoside-triphosphate phosphatase (EC 3.6.1.15) [Homo sapiens SMPDL3A, DDX20, ENTPD4, ENTPD7, NTPCR; Mus musculus Smpdl3a, Ddx20, Entpd4, Entpd7, Ntpcr; Bacillus subtilis subsp. subtilis str. 168 ygaC]; apyrase (EC 3.6.1.5) [Homo sapiens ENTPD1, ENTPD2, ENTPD3, ENTPD8; Mus musculus Entpd1, Entpd2, Entpd3, Entpd8; Saccharomyces cerevisiae S288C YND1; Arabidopsis thaliana APY1, APY2, APY3, APY4, APY5, APY6, APY7]; nucleoside diphosphate phosphatase (EC 3.6.1.6) [Homo sapiens CANT1, ENTPD4, ENTPD5, ENTPD6; Mus musculus Cant1, Entpd4, Entpd5, Entpd6; Bacillus subtilis subsp. subtilis str. 168 ygaC]; nucleotide diphosphatase (EC 3.6.1.9) [Homo sapiens ASMTL, ENPP1, ENPP3, NUDT15; Mus musculus Enpp1, Enpp3, Nudt15; Saccharomyces cerevisiae S288C NPP1, NPP2, YOR111W; Escherichia coli K-12 yhdE, nudI; Bacillus subtilis subsp. subtilis str. 168 maf]; acid phosphatase (EC 3.1.3.2) [Homo sapiens ACP7, ACP5, ACP1, ACP2, ACP3; Mus musculus Acp7, Acp5, Acp1, Acp2, Acp3; Saccharomyces cerevisiae S288C PHO3, PHO5, PHO11, PHO12, DIA3, LTP1; Escherichia coli K-12 aphA; Arabidopsis thaliana PAP10, PAP11, PAP12, PAP13, PAP15, PAP17, PAP18, PAP19, PAP20, PAP21, PAP22, PAP23]; 2',3'-cyclic-nucleotide 2'-phosphodiesterase (EC 3.1.4.16) [Escherichia coli K-12 cpdB; Bacillus subtilis subsp. subtilis str. 168 yfkN, ymdB]; 2',3'-cyclic-nucleotide 3'-phosphodiesterase (EC 3.1.4.37) [Homo sapiens CNP; Mus musculus Cnp; Saccharomyces cerevisiae S288C CPD1; Arabidopsis thaliana At4g18930]
   note: natural substrates
   ids: KEGG R00514; MetaCyc RXN-12198; SABIO-RK 207; BRENDA BS93276
58. dCTP + H2O = dUTP + NH3
   enzyme: dCTP deaminase (EC 3.5.4.13) [Homo sapiens CDADC1; Mus musculus Cdadc1; Escherichia coli K-12 dcd]
   note: natural substrates
   ids: KEGG R02325; MetaCyc DCTP-DEAM-RXN; BRENDA BR22734
59. dCTP + H2O = dCMP + diphosphate
   enzyme: dCTP diphosphatase (EC 3.6.1.12) [Homo sapiens DCTPP1; Mus musculus Dctpp1; Escherichia coli K-12 nudI]; dUTP diphosphatase (EC 3.6.1.23) [Homo sapiens DUT; Mus musculus Dut; Saccharomyces cerevisiae S288C DUT1; Escherichia coli K-12 dut, nudI; Arabidopsis thaliana DUT; Bacillus subtilis subsp. subtilis str. 168 yncF, yosS]; 8-oxo-dGTP diphosphatase (EC 3.6.1.55) [Escherichia coli K-12 mutT; Arabidopsis thaliana NUDT1; Bacillus subtilis subsp. subtilis str. 168 mutT, ytkD]; (d)CTP diphosphatase (EC 3.6.1.65) [Escherichia coli K-12 nudG]; ATP diphosphatase (EC 3.6.1.8) [Escherichia coli K-12 mazG]; nucleotide diphosphatase (EC 3.6.1.9) [Homo sapiens ASMTL, ENPP1, ENPP3, NUDT15; Mus musculus Enpp1, Enpp3, Nudt15; Saccharomyces cerevisiae S288C NPP1, NPP2, YOR111W; Escherichia coli K-12 yhdE, nudI; Bacillus subtilis subsp. subtilis str. 168 maf]
   note: natural substrates
   ids: KEGG R01668; MetaCyc DCTP-PYROPHOSPHATASE-RXN; SABIO-RK 483; BRENDA BR22752
60. dCTP + 2 H2O = dUMP + diphosphate + NH3
   enzyme: dCTP deaminase (dUMP-forming) (EC 3.5.4.30)
   note: natural substrates
   ids: KEGG R07307; MetaCyc 3.5.4.30-RXN; SABIO-RK 7649; BRENDA BR48302
61. dUTP + H2O = dUMP + diphosphate
   enzyme: dUTP diphosphatase (EC 3.6.1.23) [Homo sapiens DUT; Mus musculus Dut; Saccharomyces cerevisiae S288C DUT1; Escherichia coli K-12 dut, nudI; Arabidopsis thaliana DUT; Bacillus subtilis subsp. subtilis str. 168 yncF, yosS]; ATP diphosphatase (EC 3.6.1.8) [Escherichia coli K-12 mazG]; nucleotide diphosphatase (EC 3.6.1.9) [Homo sapiens ASMTL, ENPP1, ENPP3, NUDT15; Mus musculus Enpp1, Enpp3, Nudt15; Saccharomyces cerevisiae S288C NPP1, NPP2, YOR111W; Escherichia coli K-12 yhdE, nudI; Bacillus subtilis subsp. subtilis str. 168 maf]
   note: natural substrates
   ids: KEGG R02100; MetaCyc DUTP-PYROP-RXN; SABIO-RK 365; BRENDA BR22764
62. dUTP + H2O = dUDP + phosphate
   enzyme: nucleoside-triphosphate phosphatase (EC 3.6.1.15) [Homo sapiens SMPDL3A, DDX20, ENTPD4, ENTPD7, NTPCR; Mus musculus Smpdl3a, Ddx20, Entpd4, Entpd7, Ntpcr; Bacillus subtilis subsp. subtilis str. 168 ygaC]; thymidine-triphosphatase (EC 3.6.1.39); DNA 5'-3' helicase (EC 5.6.2.3) [Homo sapiens DDX11, DNA2, ERCC2, BRIP1, HELB, TWNK, PIF1, UPF1, SETX, IGHMBP2, ZGRF1; Mus musculus Ddx11, Dna2, Ercc2, Brip1, Helb, Twnk, Pif1, Upf1, Setx, Ighmbp2, Zgrf1; Saccharomyces cerevisiae S288C CHL1, DNA2, HCS1, PIF1, RAD3, NAM7, RRM3, SEN1; Escherichia coli K-12 dinG, dnaB, recD, traI, yoaA; Arabidopsis thaliana XPD, JHS1, UPF1, At1g30680; Bacillus subtilis subsp. subtilis str. 168 dnaC, recD2, ypvA]; no enzyme assigned
   note: natural substrates
   ids: KEGG R02330; MetaCyc RXN-14219; SABIO-RK 506; BRENDA BS141340
63. ADP + dUTP = ATP + dUDP
   enzyme: nucleoside-diphosphate kinase (EC 2.7.4.6) [Homo sapiens CMPK2, AK1, AK4, AK5, AK7, AK8, AK9, CMPK1, NME6, NME1, NME2, NME3; Mus musculus Cmpk2, Ak1, Ak4, Ak5, Ak7, Ak8, Ak9, Cmpk1, Nme6, Nme1, Nme2, Nme3; Saccharomyces cerevisiae S288C YNK1; Escherichia coli K-12 ndk; Arabidopsis thaliana NDK1, NDPK2, NDPK3, NDK4, At1g17410; Bacillus subtilis subsp. subtilis str. 168 ndk]
   note: natural substrates
   ids: KEGG R02331; MetaCyc DUDPKIN-RXN; SABIO-RK 421; BRENDA BS387815
64. ATP + dCDP = ADP + dCTP
   enzyme: nucleoside-diphosphate kinase (EC 2.7.4.6) [Homo sapiens CMPK2, AK1, AK4, AK5, AK7, AK8, AK9, CMPK1, NME6, NME1, NME2, NME3; Mus musculus Cmpk2, Ak1, Ak4, Ak5, Ak7, Ak8, Ak9, Cmpk1, Nme6, Nme1, Nme2, Nme3; Saccharomyces cerevisiae S288C YNK1; Escherichia coli K-12 ndk; Arabidopsis thaliana NDK1, NDPK2, NDPK3, NDK4, At1g17410; Bacillus subtilis subsp. subtilis str. 168 ndk]
   note: natural substrates
   ids: KEGG R02326; MetaCyc DCDPKIN-RXN; SABIO-RK 422; BRENDA BS358245
65. 3'-CMP + H2O = cytidine + phosphate
   enzyme: alkaline phosphatase (EC 3.1.3.1) [Homo sapiens ALPP, ALPI, ALPG, ALPL; Mus musculus Iap, Alpg, Alpl; Saccharomyces cerevisiae S288C PHO8; Escherichia coli K-12 phoA; Bacillus subtilis subsp. subtilis str. 168 phoB, phoA, phoD]; acid phosphatase (EC 3.1.3.2) [Homo sapiens ACP7, ACP5, ACP1, ACP2, ACP3; Mus musculus Acp7, Acp5, Acp1, Acp2, Acp3; Saccharomyces cerevisiae S288C PHO3, PHO5, PHO11, PHO12, DIA3, LTP1; Escherichia coli K-12 aphA; Arabidopsis thaliana PAP10, PAP11, PAP12, PAP13, PAP15, PAP17, PAP18, PAP19, PAP20, PAP21, PAP22, PAP23]; inositol-phosphate phosphatase (EC 3.1.3.25) [Homo sapiens IMPA1, IMPA2; Mus musculus Impa1, Impa2; Saccharomyces cerevisiae S288C INM1, INM2; Escherichia coli K-12 suhB; Arabidopsis thaliana HISN7, IMPL1, VTC4; Bacillus subtilis subsp. subtilis str. 168 suhB]; 3'-nucleotidase (EC 3.1.3.6) [Escherichia coli K-12 cpdB, surE; Bacillus subtilis subsp. subtilis str. 168 yfkN]; 2',3'-cyclic-nucleotide 2'-phosphodiesterase (EC 3.1.4.16) [Escherichia coli K-12 cpdB; Bacillus subtilis subsp. subtilis str. 168 yfkN, ymdB]
   note: natural substrates
   ids: KEGG R02370; MetaCyc RXN-14090; SABIO-RK 508; BRENDA BS64631
66. uridine + H2O = D-ribose + uracil
   enzyme: purine nucleosidase (EC 3.2.2.1) [Arabidopsis thaliana NSH3]; uridine nucleosidase (EC 3.2.2.3) [Saccharomyces cerevisiae S288C URH1; Arabidopsis thaliana URH1, URH2]; adenosine nucleosidase (EC 3.2.2.7) [Arabidopsis thaliana NSH3, URH1]; ribosylpyrimidine nucleosidase (EC 3.2.2.8) [Escherichia coli K-12 rihB]
   note: natural substrates
   ids: KEGG R01080; MetaCyc URIDINE-NUCLEOSIDASE-RXN; SABIO-RK 472; BRENDA BR32612
67. uridine + phosphate = uracil + alpha-D-ribose 1-phosphate
   enzyme: pyrimidine-nucleoside phosphorylase (EC 2.4.2.2) [Escherichia coli K-12 ppnP; Bacillus subtilis subsp. subtilis str. 168 pdp]; uridine phosphorylase (EC 2.4.2.3) [Homo sapiens UPP1, UPP2; Mus musculus Upp1, Upp2; Escherichia coli K-12 udp]; thymidine phosphorylase (EC 2.4.2.4) [Homo sapiens TYMP; Mus musculus Tymp; Escherichia coli K-12 deoA]
   note: natural substrates
   ids: KEGG R01876; MetaCyc URPHOS-RXN; SABIO-RK 204; BRENDA BR47549
68. ATP + uridine = ADP + UMP
   enzyme: thymidine kinase (EC 2.7.1.21) [Homo sapiens TK1, TK2; Mus musculus Tk1, Tk2; Escherichia coli K-12 tdk; Arabidopsis thaliana TK1A, TK1B; Bacillus subtilis subsp. subtilis str. 168 tdk]; cytidine kinase (EC 2.7.1.213); uridine/cytidine kinase (EC 2.7.1.48) [Homo sapiens UCK1, UCK2, UCKL1; Mus musculus Uck1, Uck2, Uckl1; Saccharomyces cerevisiae S288C DAS2, URK1; Escherichia coli K-12 udk; Arabidopsis thaliana UKL1, UKL2, UKL3, UKL4, UKL5; Bacillus subtilis subsp. subtilis str. 168 udk]; broad specificity nucleoside kinase (EC 2.7.1.B20); uracil phosphoribosyltransferase (EC 2.4.2.9) [Saccharomyces cerevisiae S288C FUR1; Escherichia coli K-12 upp; Arabidopsis thaliana UKL3, UKL4, UKL5, UPP; Bacillus subtilis subsp. subtilis str. 168 pyrR, upp]; deoxynucleoside kinase (EC 2.7.1.145)
   note: natural substrates
   ids: KEGG R00964; MetaCyc URIDINEKIN-RXN; SABIO-RK 85; BRENDA BR47782
69. GTP + uridine = UMP + GDP
   enzyme: uridine/cytidine kinase (EC 2.7.1.48) [Homo sapiens UCK1, UCK2, UCKL1; Mus musculus Uck1, Uck2, Uckl1; Saccharomyces cerevisiae S288C DAS2, URK1; Escherichia coli K-12 udk; Arabidopsis thaliana UKL1, UKL2, UKL3, UKL4, UKL5; Bacillus subtilis subsp. subtilis str. 168 udk]
   note: natural substrates
   ids: KEGG R00968; MetaCyc URKI-RXN; BRENDA BS357585
70. cytosine + H2O = uracil + NH3
   enzyme: cytosine deaminase (EC 3.5.4.1) [Saccharomyces cerevisiae S288C FCY1; Escherichia coli K-12 codA]; guanine deaminase (EC 3.5.4.3) [Homo sapiens GDA; Mus musculus Gda; Saccharomyces cerevisiae S288C GUD1; Escherichia coli K-12 guaD; Bacillus subtilis subsp. subtilis str. 168 guaD]
   note: natural substrates
   ids: KEGG R00974; MetaCyc CYTDEAM-RXN; BRENDA BR22732
71. ATP + UTP + NH3 = ADP + phosphate + CTP
   enzyme: CTP synthase (glutamine hydrolysing) (EC 6.3.4.2) [Homo sapiens CTPS1, CTPS2; Mus musculus Ctps1, Ctps2; Saccharomyces cerevisiae S288C URA7, URA8; Escherichia coli K-12 pyrG; Bacillus subtilis subsp. subtilis str. 168 pyrG]; no enzyme assigned
   note: natural substrates
   ids: KEGG R00571; MetaCyc RXN-14325; SABIO-RK 458; BRENDA BR50556
72. UTP + H2O = UMP + diphosphate
   enzyme: phosphodiesterase I (EC 3.1.4.1) [Homo sapiens ENPP1, ENPP3, FAN1; Mus musculus Enpp1, Enpp3, Fan1; Saccharomyces cerevisiae S288C NPP1, NPP2; Arabidopsis thaliana FAN1];  (EC 3.6.1); dUTP diphosphatase (EC 3.6.1.23) [Homo sapiens DUT; Mus musculus Dut; Saccharomyces cerevisiae S288C DUT1; Escherichia coli K-12 dut, nudI; Arabidopsis thaliana DUT; Bacillus subtilis subsp. subtilis str. 168 yncF, yosS]; (d)CTP diphosphatase (EC 3.6.1.65) [Escherichia coli K-12 nudG]; ATP diphosphatase (EC 3.6.1.8) [Escherichia coli K-12 mazG]; nucleotide diphosphatase (EC 3.6.1.9) [Homo sapiens ASMTL, ENPP1, ENPP3, NUDT15; Mus musculus Enpp1, Enpp3, Nudt15; Saccharomyces cerevisiae S288C NPP1, NPP2, YOR111W; Escherichia coli K-12 yhdE, nudI; Bacillus subtilis subsp. subtilis str. 168 maf]
   note: natural substrates
   ids: KEGG R00662; MetaCyc RXN-14139; SABIO-RK 202; BRENDA BS139757
73. CMP + H2O = cytidine + phosphate
   enzyme:  (EC 3.1.3); alkaline phosphatase (EC 3.1.3.1) [Homo sapiens ALPP, ALPI, ALPG, ALPL; Mus musculus Iap, Alpg, Alpl; Saccharomyces cerevisiae S288C PHO8; Escherichia coli K-12 phoA; Bacillus subtilis subsp. subtilis str. 168 phoB, phoA, phoD]; acid phosphatase (EC 3.1.3.2) [Homo sapiens ACP7, ACP5, ACP1, ACP2, ACP3; Mus musculus Acp7, Acp5, Acp1, Acp2, Acp3; Saccharomyces cerevisiae S288C PHO3, PHO5, PHO11, PHO12, DIA3, LTP1; Escherichia coli K-12 aphA; Arabidopsis thaliana PAP10, PAP11, PAP12, PAP13, PAP15, PAP17, PAP18, PAP19, PAP20, PAP21, PAP22, PAP23]; inositol-phosphate phosphatase (EC 3.1.3.25) [Homo sapiens IMPA1, IMPA2; Mus musculus Impa1, Impa2; Saccharomyces cerevisiae S288C INM1, INM2; Escherichia coli K-12 suhB; Arabidopsis thaliana HISN7, IMPL1, VTC4; Bacillus subtilis subsp. subtilis str. 168 suhB]; 5'-nucleotidase (EC 3.1.3.5) [Homo sapiens NT5C1A, NT5C1B, NT5C3A, NT5C3B, NT5C2, NT5E, ACP3; Mus musculus Nt5c1a, Nt5c1b, Nt5c3a, Nt5c3b, Nt5c2, Nt5e, Acp3; Saccharomyces cerevisiae S288C SMN1; Escherichia coli K-12 nagD, surE, ushA, yjjG, yrfG; Bacillus subtilis subsp. subtilis str. 168 yfkN, suhB, yutF]; 7-methylguanosine nucleotidase (EC 3.1.3.91) [Homo sapiens NT5C3A, NT5C3B, NT5E; Mus musculus Nt5c3a, Nt5c3b, Nt5e; Saccharomyces cerevisiae S288C SMN1]
   note: natural substrates
   ids: KEGG R00511; MetaCyc RXN-14026; SABIO-RK 211; BRENDA BR50761
74. ATP + CMP = ADP + CDP
   enzyme: uridine/cytidine kinase (EC 2.7.1.48) [Homo sapiens UCK1, UCK2, UCKL1; Mus musculus Uck1, Uck2, Uckl1; Saccharomyces cerevisiae S288C DAS2, URK1; Escherichia coli K-12 udk; Arabidopsis thaliana UKL1, UKL2, UKL3, UKL4, UKL5; Bacillus subtilis subsp. subtilis str. 168 udk]; UMP/CMP kinase (EC 2.7.4.14) [Homo sapiens CMPK2, CMPK1; Mus musculus Cmpk2, Cmpk1; Saccharomyces cerevisiae S288C URA6; Arabidopsis thaliana UMK1, UMK2, UMK3]; (d)CMP kinase (EC 2.7.4.25) [Escherichia coli K-12 cmk; Bacillus subtilis subsp. subtilis str. 168 cmk]; adenylate kinase (EC 2.7.4.3) [Homo sapiens AK1, AK2, AK5, AK6, AK7, AK8; Mus musculus Ak1, Ak2, Ak5, Ak6, Ak7, Ak8; Saccharomyces cerevisiae S288C ADK1, FAP7; Escherichia coli K-12 adk; Arabidopsis thaliana ADK, At5g47840, ADK2, ADK1, At5g35170, At2g39270, AAK6, At3g01820; Bacillus subtilis subsp. subtilis str. 168 adk]; nucleoside-phosphate kinase (EC 2.7.4.4) [Homo sapiens AK1, AK4, AK9; Mus musculus Ak1, Ak4, Ak9]; guanylate kinase (EC 2.7.4.8) [Homo sapiens GUK1; Mus musculus Guk1; Saccharomyces cerevisiae S288C GUK1; Escherichia coli K-12 gmk; Arabidopsis thaliana GK-1, GK-2, GK3; Bacillus subtilis subsp. subtilis str. 168 gmk]
   note: natural substrates
   ids: KEGG R00512; MetaCyc RXN-11832; SABIO-RK 83; BRENDA BS359742
75. 2'-deoxyuridine 5'-phosphate + H2O = 2'-deoxyuridine + phosphate
   enzyme:  (EC 3.1.3); acid phosphatase (EC 3.1.3.2) [Homo sapiens ACP7, ACP5, ACP1, ACP2, ACP3; Mus musculus Acp7, Acp5, Acp1, Acp2, Acp3; Saccharomyces cerevisiae S288C PHO3, PHO5, PHO11, PHO12, DIA3, LTP1; Escherichia coli K-12 aphA; Arabidopsis thaliana PAP10, PAP11, PAP12, PAP13, PAP15, PAP17, PAP18, PAP19, PAP20, PAP21, PAP22, PAP23]; nucleotidase (EC 3.1.3.31); deoxynucleotide 3'-phosphatase (EC 3.1.3.34); thymidylate 5'-phosphatase (EC 3.1.3.35) [Homo sapiens NT5E; Mus musculus Nt5e]; 5'-nucleotidase (EC 3.1.3.5) [Homo sapiens NT5C1A, NT5C1B, NT5C3A, NT5C3B, NT5C2, NT5E, ACP3; Mus musculus Nt5c1a, Nt5c1b, Nt5c3a, Nt5c3b, Nt5c2, Nt5e, Acp3; Saccharomyces cerevisiae S288C SMN1; Escherichia coli K-12 nagD, surE, ushA, yjjG, yrfG; Bacillus subtilis subsp. subtilis str. 168 yfkN, suhB, yutF]; 5'-deoxynucleotidase (EC 3.1.3.89) [Homo sapiens NT5C1A, NT5E, HDDC2; Mus musculus Nt5c1a, Nt5e, Hddc2; Saccharomyces cerevisiae S288C YBR242W, YGK1; Escherichia coli K-12 yfbR]
   note: natural substrates
   ids: KEGG R02102; MetaCyc RXN-14143; SABIO-RK 501; BRENDA BS390579
76. 3-oxo-3-ureidopropanoate + H2O = malonate + urea
   enzyme: N-malonylurea hydrolase (EC 3.5.1.95)
   note: natural substrates
   ids: KEGG R07629; MetaCyc 3.5.1.95-RXN; BRENDA BR48701
77. dCMP + H2O = dUMP + NH3
   enzyme: dCMP deaminase (EC 3.5.4.12) [Homo sapiens DCTD; Mus musculus Dctd; Saccharomyces cerevisiae S288C DCD1]
   note: natural substrates
   ids: KEGG R01663; MetaCyc DCMP-DEAMINASE-RXN; SABIO-RK 363; BRENDA BR29523
78. dCMP + H2O = deoxycytidine + phosphate
   enzyme:  (EC 3.1.3); alkaline phosphatase (EC 3.1.3.1) [Homo sapiens ALPP, ALPI, ALPG, ALPL; Mus musculus Iap, Alpg, Alpl; Saccharomyces cerevisiae S288C PHO8; Escherichia coli K-12 phoA; Bacillus subtilis subsp. subtilis str. 168 phoB, phoA, phoD]; acid phosphatase (EC 3.1.3.2) [Homo sapiens ACP7, ACP5, ACP1, ACP2, ACP3; Mus musculus Acp7, Acp5, Acp1, Acp2, Acp3; Saccharomyces cerevisiae S288C PHO3, PHO5, PHO11, PHO12, DIA3, LTP1; Escherichia coli K-12 aphA; Arabidopsis thaliana PAP10, PAP11, PAP12, PAP13, PAP15, PAP17, PAP18, PAP19, PAP20, PAP21, PAP22, PAP23]; 5'-nucleotidase (EC 3.1.3.5) [Homo sapiens NT5C1A, NT5C1B, NT5C3A, NT5C3B, NT5C2, NT5E, ACP3; Mus musculus Nt5c1a, Nt5c1b, Nt5c3a, Nt5c3b, Nt5c2, Nt5e, Acp3; Saccharomyces cerevisiae S288C SMN1; Escherichia coli K-12 nagD, surE, ushA, yjjG, yrfG; Bacillus subtilis subsp. subtilis str. 168 yfkN, suhB, yutF]; 5'-deoxynucleotidase (EC 3.1.3.89) [Homo sapiens NT5C1A, NT5E, HDDC2; Mus musculus Nt5c1a, Nt5e, Hddc2; Saccharomyces cerevisiae S288C YBR242W, YGK1; Escherichia coli K-12 yfbR]
   note: natural substrates
   ids: KEGG R01664; MetaCyc RXN0-5292; SABIO-RK 480; BRENDA BS364579
79. ATP + dUMP = ADP + dUDP
   enzyme: (deoxy)nucleoside-phosphate kinase (EC 2.7.4.13); UMP/CMP kinase (EC 2.7.4.14) [Homo sapiens CMPK2, CMPK1; Mus musculus Cmpk2, Cmpk1; Saccharomyces cerevisiae S288C URA6; Arabidopsis thaliana UMK1, UMK2, UMK3]; UMP kinase (EC 2.7.4.22) [Escherichia coli K-12 pyrH; Arabidopsis thaliana PUMPKIN; Bacillus subtilis subsp. subtilis str. 168 pyrH]; (d)CMP kinase (EC 2.7.4.25) [Escherichia coli K-12 cmk; Bacillus subtilis subsp. subtilis str. 168 cmk]; nucleoside-phosphate kinase (EC 2.7.4.4) [Homo sapiens AK1, AK4, AK9; Mus musculus Ak1, Ak4, Ak9]; dTMP kinase (EC 2.7.4.9) [Homo sapiens DTYMK; Mus musculus Dtymk; Saccharomyces cerevisiae S288C CDC8; Escherichia coli K-12 tmk; Arabidopsis thaliana ZEU1; Bacillus subtilis subsp. subtilis str. 168 tmk]; yeast UMP kinase (EC 2.7.4.B1)
   note: natural substrates
   ids: KEGG R02098; MetaCyc RXN-14122; SABIO-RK 499; BRENDA BS359746
80. cytidine + H2O = uridine + NH3
   enzyme: cytidine deaminase (EC 3.5.4.5) [Homo sapiens CDA; Mus musculus Cda; Saccharomyces cerevisiae S288C CDD1; Escherichia coli K-12 cdd; Arabidopsis thaliana CDA1, CDA2, CDA3, CDA5, CDA6, CDA7, CDA8; Bacillus subtilis subsp. subtilis str. 168 cdd]
   note: natural substrates
   ids: KEGG R01878; MetaCyc CYTIDEAM2-RXN; SABIO-RK 89; BRENDA BR22742
81. ATP + cytidine = ADP + CMP
   enzyme: cytidine kinase (EC 2.7.1.213); uridine/cytidine kinase (EC 2.7.1.48) [Homo sapiens UCK1, UCK2, UCKL1; Mus musculus Uck1, Uck2, Uckl1; Saccharomyces cerevisiae S288C DAS2, URK1; Escherichia coli K-12 udk; Arabidopsis thaliana UKL1, UKL2, UKL3, UKL4, UKL5; Bacillus subtilis subsp. subtilis str. 168 udk]; deoxycytidine kinase (EC 2.7.1.74) [Homo sapiens DCK, TK2; Mus musculus Dck, Tk2; Bacillus subtilis subsp. subtilis str. 168 dck]; 2'-deoxyadenosine kinase (EC 2.7.1.76) [Homo sapiens DCK, DGUOK; Mus musculus Dck, Dguok; Bacillus subtilis subsp. subtilis str. 168 dck]; broad specificity nucleoside kinase (EC 2.7.1.B20); deoxynucleoside kinase (EC 2.7.1.145)
   note: natural substrates
   ids: KEGG R00513; MetaCyc CYTIKIN-RXN; SABIO-RK 212; BRENDA BR51546
82. cytidine + phosphate = cytosine + alpha-D-ribose 1-phosphate
   enzyme: pyrimidine-nucleoside phosphorylase (EC 2.4.2.2) [Escherichia coli K-12 ppnP; Bacillus subtilis subsp. subtilis str. 168 pdp]
   note: natural substrates
   ids: KEGG R02296; MetaCyc RXN-22505; BRENDA BR53287
83. cytidine + H2O = D-ribose + cytosine
   enzyme: purine nucleosidase (EC 3.2.2.1) [Arabidopsis thaliana NSH3]; uridine nucleosidase (EC 3.2.2.3) [Saccharomyces cerevisiae S288C URH1; Arabidopsis thaliana URH1, URH2]; adenosine nucleosidase (EC 3.2.2.7) [Arabidopsis thaliana NSH3, URH1]; ribosylpyrimidine nucleosidase (EC 3.2.2.8) [Escherichia coli K-12 rihB]
   note: natural substrates
   ids: KEGG R02137; MetaCyc RXN0-361; BRENDA BS214504
84. GTP + cytidine = CMP + GDP
   enzyme: cytidine kinase (EC 2.7.1.213); uridine/cytidine kinase (EC 2.7.1.48) [Homo sapiens UCK1, UCK2, UCKL1; Mus musculus Uck1, Uck2, Uckl1; Saccharomyces cerevisiae S288C DAS2, URK1; Escherichia coli K-12 udk; Arabidopsis thaliana UKL1, UKL2, UKL3, UKL4, UKL5; Bacillus subtilis subsp. subtilis str. 168 udk]; broad specificity nucleoside kinase (EC 2.7.1.B20)
   note: natural substrates
   ids: KEGG R00517; MetaCyc CYTIDINEKIN-RXN; BRENDA BS357586
85. dTTP + H2O = dTDP + phosphate
   enzyme: nucleoside-triphosphate phosphatase (EC 3.6.1.15) [Homo sapiens SMPDL3A, DDX20, ENTPD4, ENTPD7, NTPCR; Mus musculus Smpdl3a, Ddx20, Entpd4, Entpd7, Ntpcr; Bacillus subtilis subsp. subtilis str. 168 ygaC]; thymidine-triphosphatase (EC 3.6.1.39); apyrase (EC 3.6.1.5) [Homo sapiens ENTPD1, ENTPD2, ENTPD3, ENTPD8; Mus musculus Entpd1, Entpd2, Entpd3, Entpd8; Saccharomyces cerevisiae S288C YND1; Arabidopsis thaliana APY1, APY2, APY3, APY4, APY5, APY6, APY7]; nucleotide diphosphatase (EC 3.6.1.9) [Homo sapiens ASMTL, ENPP1, ENPP3, NUDT15; Mus musculus Enpp1, Enpp3, Nudt15; Saccharomyces cerevisiae S288C NPP1, NPP2, YOR111W; Escherichia coli K-12 yhdE, nudI; Bacillus subtilis subsp. subtilis str. 168 maf]; acid phosphatase (EC 3.1.3.2) [Homo sapiens ACP7, ACP5, ACP1, ACP2, ACP3; Mus musculus Acp7, Acp5, Acp1, Acp2, Acp3; Saccharomyces cerevisiae S288C PHO3, PHO5, PHO11, PHO12, DIA3, LTP1; Escherichia coli K-12 aphA; Arabidopsis thaliana PAP10, PAP11, PAP12, PAP13, PAP15, PAP17, PAP18, PAP19, PAP20, PAP21, PAP22, PAP23]
   note: natural substrates
   ids: KEGG R02095; MetaCyc THYMIDINE-TRIPHOSPHATASE-RXN; SABIO-RK 9599; BRENDA BR22772
86. ATP + dTDP = ADP + dTTP
   enzyme: nucleoside-diphosphate kinase (EC 2.7.4.6) [Homo sapiens CMPK2, AK1, AK4, AK5, AK7, AK8, AK9, CMPK1, NME6, NME1, NME2, NME3; Mus musculus Cmpk2, Ak1, Ak4, Ak5, Ak7, Ak8, Ak9, Cmpk1, Nme6, Nme1, Nme2, Nme3; Saccharomyces cerevisiae S288C YNK1; Escherichia coli K-12 ndk; Arabidopsis thaliana NDK1, NDPK2, NDPK3, NDK4, At1g17410; Bacillus subtilis subsp. subtilis str. 168 ndk]
   note: natural substrates
   ids: KEGG R02093; MetaCyc DTDPKIN-RXN; SABIO-RK 423; BRENDA BS358250
Gene names in square brackets are Swiss-Prot proteins with that EC number.